Signed pathway graph from BioCarta. Organism: Homo sapiens.

- NCK/PIR/Abl2/Nap is a complex of NCK1, WAVE1-3/Nap/PIR/Abl2/HSPC
- RAC1/PIR/Abl2/Nap is a complex of RAC1, WAVE1-3/Nap/PIR/Abl2/HSPC
- WAVE1-3/HSPC is a complex of RAC1, NCK1, WAVE1-3/Nap/PIR/Abl2/HSPC
- ARP2/3/WAVE1-3/HSPC is a complex of WAVE1-3/HSPC, ARP2/3
- ARP2/3/WAVE1-3/HSPC promotes (+) lamellipodium assembly (process)
- CDC42 activates or gives rise to (+) WASL
- ARP2/3/WASP is a complex of WASL, ARP2/3
- ARP2/3/WASP promotes (+) lamellipodium assembly (process)

Genes (5): CDC42, NCK1, PIR, RAC1, WASL

Pathway: y branching of actin filaments